rotigotine
Homo sapiens, Comparative Toxicogenomics Database, MeSH C047508

Rotigotine results in decreased activity of protein:
- KCNH2 (PMID 28551711)
